EC 3.2.1.22: alpha-galactosidase (BRENDA) (part 10 of 19)
Reaction: Hydrolysis of terminal, non-reducing alpha-D-galactose residues in alpha-D-galactosides, including galactose oligosaccharides, galactomannans and galactolipids

kcat:
- 0.00218 s-1 for 4-nitrophenyl alpha-D-galactoside (mutant enzyme D415N, in 40 mM sodium phosphate buffer, pH 6.0, at 35°C); Bacteroides thetaiotaomicron [Okuyama 2009]
- 0.01 s-1 for 3,4-dimethylphenyl alpha-D-galactoside (mutant enzyme D327G, in 200 mM sodium citrate buffer (pH 5.0), at 37°C); Thermotoga maritima [Comfort 2007]
- 0.01 s-1 for 4-O-methylphenyl alpha-D-galactoside (mutant enzyme D327G, in 200 mM sodium citrate buffer (pH 5.0), at 37°C); Thermotoga maritima [Comfort 2007]
- 0.016 s-1 for 4-bromophenyl alpha-D-galactoside (mutant enzyme D327G, in 200 mM sodium citrate buffer (pH 5.0), at 37°C); Thermotoga maritima [Comfort 2007]
- 0.021 s-1 for beta-naphthyl alpha-D-galactoside (mutant enzyme D327G, in 200 mM sodium citrate buffer (pH 5.0), at 37°C); Thermotoga maritima [Comfort 2007]
- 0.027 s-1 for phenyl alpha-D-galactoside (mutant enzyme D327G, in 200 mM sodium citrate buffer (pH 5.0), at 37°C); Thermotoga maritima [Comfort 2007]
- 0.03 s-1 for 4-nitrophenyl alpha-D-galactoside (mutant enzyme D327G, in 200 mM sodium citrate buffer (pH 5.0), at 37°C); Thermotoga maritima [Comfort 2007]
- 0.03 s-1 for melibiose (pH 5.0, 55°C, intracellular enzyme); Debaryomyces hansenii [Viana 2009]
- 0.03-0.55 s-1 for 4-O-methylphenyl alpha-D-galactoside (wild type enzyme, in 200 mM sodium citrate buffer (pH 5.0), at 37°C); Thermotoga maritima [Comfort 2007]
- 0.035 s-1 for 2-nitrophenyl alpha-D-galactoside (mutant enzyme D327G, in 200 mM sodium citrate buffer (pH 5.0), at 37°C); Thermotoga maritima [Comfort 2007]
- 0.042 s-1 for 2,5-dinitrophenyl alpha-D-galactoside (mutant enzyme D327G, in 200 mM sodium citrate buffer (pH 5.0), at 37°C); Thermotoga maritima [Comfort 2007]
- 0.042 s-1 for 3-nitrophenyl alpha-D-galactoside (mutant enzyme D327G, in 200 mM sodium citrate buffer (pH 5.0), at 37°C); Thermotoga maritima [Comfort 2007]
- 0.052-2.1 s-1 for 3,4-dimethylphenyl alpha-D-galactoside (wild type enzyme, in 200 mM sodium citrate buffer (pH 5.0), at 37°C); Thermotoga maritima [Comfort 2007]
- 0.06 s-1 for 4-nitrophenyl alpha-D-galactopyranoside (pH 5.0, 65°C, mutant enzyme D327G); Thermotoga maritima [Cobucci-Ponzano 2011]
- 0.0684 s-1 for 4-nitrophenyl alpha-D-galactoside (mutant enzyme E470Q, in 40 mM sodium phosphate buffer, pH 6.0, at 35°C); Bacteroides thetaiotaomicron [Okuyama 2009]
- 0.085 s-1 for 2,4-dinitrophenyl alpha-D-galactoside (mutant enzyme D327G, in 200 mM sodium citrate buffer (pH 5.0), at 37°C); Thermotoga maritima [Comfort 2007]
- 0.12 s-1 for 4-nitrophenyl-alpha-D-galactopyranoside (pH 4.5, 37°C); Citrobacter freundii [Chakladar 2011]
- 0.23 s-1 for 4-nitrophenyl-alpha-D-galactopyranoside (pH 9.0, 37°C); Citrobacter freundii [Chakladar 2011]
- 0.238 s-1 for 2-nitrophenyl alpha-D-galactopyranoside; Phaseolus vulgaris [Dhar 1994]
- 0.3 s-1 for 4-nitrophenyl-alpha-D-galactopyranoside (pH 6.7, 37°C); Citrobacter freundii [Chakladar 2011]
- 0.41 s-1 for 2,4-dinitrophenyl alpha-D-galactoside (wild type enzyme, in 200 mM sodium citrate buffer (pH 5.0), at 37°C); Thermotoga maritima [Comfort 2007]
- 0.52 s-1 for 2-nitrophenyl alpha-D-galactoside (wild type enzyme, in 200 mM sodium citrate buffer (pH 5.0), at 37°C); Thermotoga maritima [Comfort 2007]
- 0.57 s-1 for stachyose (pH 5.0, 40°C); Penicillium canescens [Sinitsyna 2008]
- 0.62 s-1 for 4-nitrophenyl-alpha-D-galactopyranoside (pH 8.7, 37°C); Citrobacter freundii [Chakladar 2011]
- 0.65 s-1 for melibiose (pH 4.5, 50°C); Rhizomucor miehei [Katrolia 2012]
- 0.822 s-1 for 3-nitrophenyl alpha-D-galactopyranoside; Phaseolus vulgaris [Dhar 1994]
- 0.89 s-1 for raffinose (pH 5.0, 40°C); Penicillium canescens [Sinitsyna 2008]
- 0.97 s-1 for 4-nitrophenyl alpha-D-galactopyranoside (mutant enzyme W336D of isoform AgaA, in 100 mM potassium phosphate buffer, pH 6.5, at 25°C); Geobacillus stearothermophilus [Merceron 2012]
- 1 s-1 for raffinose (isoform Ag-II, at pH 7.0 and 36°C); Acinetobacter sp. [E 2015]
- 1.05 s-1 for 4-nitrophenyl-alpha-D-galactopyranoside (pH 7.1, 37°C); Citrobacter freundii [Chakladar 2011]
- 1.1 s-1 for 4-nitrophenyl alpha-D-galactopyranoside (37°C, pH 5.0, mutant enzyme 328A); Thermotoga maritima [Bobrov 2013]
- 1.37 s-1 for 4-nitrophenyl-alpha-D-galactopyranoside (pH 8.4, 37°C); Citrobacter freundii [Chakladar 2011]
- 1.68 s-1 for 4-nitrophenyl-alpha-D-galactopyranoside (pH 7.5, 37°C); Citrobacter freundii [Chakladar 2011]
- 1.75 s-1 for 4-nitrophenyl-alpha-D-galactopyranoside (pH 8.0, 37°C); Citrobacter freundii [Chakladar 2011]
- 1.83 s-1 for raffinose (isoform Ag-I, at pH 7.0 and 36°C); Acinetobacter sp. [E 2015]
- 10 s-1 for galactomannan with galactose/mannose ratio 1:2.4 (pH 5.0, 50°C); Penicillium canescens [Sinitsyna 2008]
- 10.3 s-1 for raffinose (mutant enzyme W336N of isoform AgaA, in 100 mM potassium phosphate buffer, pH 6.5, at 25°C); Geobacillus stearothermophilus [Merceron 2012]
- 10.39 s-1 for 3,4-dimethylphenyl alpha-D-galactoside (wild type enzyme, in 200 mM sodium citrate buffer (pH 5.0), at 37°C); Thermotoga maritima [Comfort 2007]
- 10.5 s-1 for 3-nitrophenyl alpha-D-galactoside (wild type enzyme, in 200 mM sodium citrate buffer (pH 5.0), at 37°C); Thermotoga maritima [Comfort 2007]
- 10.73 s-1 for 4-nitrophenyl alpha-D-galactopyranoside (37°C, pH 5.0, mutant enzyme P402D); Thermotoga maritima [Bobrov 2013]
- 105.6 s-1 for 4-nitrophenyl alpha-D-galactopyranoside (wild type enzyme isoform AgaA, in 100 mM potassium phosphate buffer, pH 6.5, at 25°C); Geobacillus stearothermophilus [Merceron 2012]
- 1067 s-1 for melibiose (pH 5, 37°C); Aspergillus nidulans [Nakai 2010]
- 107 s-1 for alpha-D-Gal-(1->3)-L-Ara (at pH 6.0 and 40°C); Bifidobacterium longum subsp. Longum [Sasaki 2021]
- 109 s-1 for raffinose (pH 5, 75°C); Thermotoga maritima [Miller 2001]
- 11.2 s-1 for 2,5-dinitrophenyl alpha-D-galactoside (wild type enzyme, in 200 mM sodium citrate buffer (pH 5.0), at 37°C); Thermotoga maritima [Comfort 2007]
- 1100 s-1 for raffinose (pH 5.0, 40°C); Penicillium canescens [Sinitsyna 2008]
- 113 s-1 for melibiose (mutant Q251A, pH 7.4, 30°C); Saccharomyces cerevisiae [Fernandez-Leiro 2010b]
- 12.2 s-1 for 4-nitrophenyl alpha-D-galactopyranoside (37°C, pH 5.0, mutant enzyme L195C); Thermotoga maritima [Bobrov 2013]
- 12.23 s-1 for 2,4-dinitrophenyl alpha-D-galactoside (wild type enzyme, in 200 mM sodium citrate buffer (pH 5.0), at 37°C); Thermotoga maritima [Comfort 2007]
- 12.58 s-1 for 4-bromophenyl alpha-D-galactoside (wild type enzyme, in 200 mM sodium citrate buffer (pH 5.0), at 37°C); Thermotoga maritima [Comfort 2007]
- 1205 s-1 for raffinose (wild type enzyme isoform AgaB, in 100 mM potassium phosphate buffer, pH 6.5, at 25°C); Geobacillus stearothermophilus [Merceron 2012]
- 1250 s-1 for stachyose (pH 5.0, 40°C); Penicillium canescens [Sinitsyna 2008]
- 1278 s-1 for 4-nitrophenyl-alpha-D-galactopyranoside (pH 5, 37°C); Aspergillus nidulans [Nakai 2010]
- 13.67 s-1 for 2-nitrophenyl alpha-D-galactoside (wild type enzyme, in 200 mM sodium citrate buffer (pH 5.0), at 37°C); Thermotoga maritima [Comfort 2007]
- 131 s-1 for melibiose (mutant A41Y, pH 7.4, 30°C); Saccharomyces cerevisiae [Fernandez-Leiro 2010b]
- 157.3 s-1 for raffinose (pH 7, 98°C); Thermotoga neapolitana [Miller 2001]
- 16 s-1 for 4-nitrophenyl-alpha-D-galactopyranoside (mutant Q251W, pH 7.4, 30°C); Saccharomyces cerevisiae [Fernandez-Leiro 2010b]
- 170 s-1 for 4-nitrophenyl-alpha-D-galactopyranoside (mutant Q251A, pH 7.4, 30°C); Saccharomyces cerevisiae [Fernandez-Leiro 2010b]
- 171 s-1 for 1-naphthyl alpha-D-galactoside (temperature not specified in the publication, pH 5); Phanerodontia chrysosporium [Brumer III 1999b]
- 176 s-1 for p-nitrophenyl alpha-D-galactopyranoside (pH 5, 75°C); Thermotoga maritima [Miller 2001]
- 180 s-1 for raffinose (wild type enzyme isoform AgaA, in 100 mM potassium phosphate buffer, pH 6.5, at 25°C); Geobacillus stearothermophilus [Merceron 2012]
- 1800 s-1 for 4-nitrophenyl alpha-D-galactopyranoside (pH 5.0, 40°C); Penicillium canescens [Sinitsyna 2008]
- 193 s-1 for melibiose (wild-type, pH 7.4, 30°C); Saccharomyces cerevisiae [Fernandez-Leiro 2010b]
- 2.07 s-1 for 4-nitrophenyl alpha-D-galactopyranoside (pH 5.0, 65°C, mutant enzyme D327G, assay performed in 500 mM NaN3); Thermotoga maritima [Cobucci-Ponzano 2011]
- 2.07 s-1 for 4-nitrophenyl-alpha-D-galactopyranoside (pH 7.8, 37°C); Citrobacter freundii [Chakladar 2011]
- 2.3 s-1 for melibiose (50°C, pH 4.5); Thermomyces lanuginosus [Puchart 2000]
- 2.33 s-1 for melibiose (pH 5.5, 45°C); Flavobacterium sp. [Zhou 2010]
- 2.53 s-1 for 4-nitrophenyl alpha-D-galactopyranoside (isoform Ag-II, at pH 7.0 and 36°C); Acinetobacter sp. [E 2015]
- 20.4 s-1 for 4-nitrophenyl alpha-D-galactopyranoside (37°C, pH 5.0, mutant enzyme F194K); Thermotoga maritima [Bobrov 2013]
- 234.2 s-1 for melibiose (pH 7, 98°C); Thermotoga neapolitana [Miller 2001]
- 2382 s-1 for 4-nitrophenyl alpha-D-galactopyranoside (wild type enzyme isoform AgaB, in 100 mM potassium phosphate buffer, pH 6.5, at 25°C); Geobacillus stearothermophilus [Merceron 2012]
- 244 s-1 for 4-nitrophenyl alpha-D-galactoside (wild type enzyme, in 40 mM sodium phosphate buffer, pH 6.0, at 35°C); Bacteroides thetaiotaomicron [Okuyama 2009]
- 270 s-1 for raffinose (at pH 6.0 and 40°C); Bifidobacterium longum subsp. Longum [Sasaki 2021]
- 272 s-1 for 4-nitrophenyl alpha-D-galactopyranoside (temperature not specified in the publication, pH 5); Phanerodontia chrysosporium [Brumer III 1999b]
- 286 s-1 for 4-nitrophenyl-alpha-D-galactopyranoside (wild-type, pH 7.4, 30°C); Saccharomyces cerevisiae [Fernandez-Leiro 2010b]
- 3.29 s-1 for 4-nitrophenyl-alpha-D-galactopyranoside (pH 5.0, 55°C, intracellular enzyme); Debaryomyces hansenii [Viana 2009]
- 3.61 s-1 for 4-nitrophenyl alpha-D-galactopyranoside; Phaseolus vulgaris [Dhar 1994]
- 302.9 s-1 for p-nitrophenyl alpha-D-galactopyranoside (pH 7, 98°C); Thermotoga neapolitana [Miller 2001]
- 32.4 s-1 for raffinose (50°C, pH 4.5); Thermomyces lanuginosus [Puchart 2000]
- 3279 s-1 for 4-nitrophenyl alpha-D-galactoside; Yersinia pestis [Cao 2008]
- 375 s-1 for 4-nitrophenyl alpha-D-galactopyranoside (mutant enzyme W336F of isoform AgaA, in 100 mM potassium phosphate buffer, pH 6.5, at 25°C); Geobacillus stearothermophilus [Merceron 2012]
- 38.2 s-1 for 4-nitrophenyl alpha-D-galactopyranoside (mutant enzyme W336N of isoform AgaA, in 100 mM potassium phosphate buffer, pH 6.5, at 25°C); Geobacillus stearothermophilus [Merceron 2012]
- 3914 s-1 for 4-nitrophenyl alpha-D-galactopyranoside (pH not specified in the publication, temperature not specified in the publication); Thermomyces lanuginosus [Rezessy-Szabo 2007b]
- 3914 s-1 for p-nitrophenyl alpha-D-galactopyranoside (at 55°C, in 50 mM citrate buffer (pH 4.2)); Thermomyces lanuginosus [Rezessy-Szabo 2007a]
- 4.12 s-1 for raffinose (pH 5.0, 55°C, intracellular enzyme); Debaryomyces hansenii [Viana 2009]
- 4.2 s-1 for raffinose (pH 4.5, 50°C); Rhizomucor miehei [Katrolia 2012]
- 42.04 s-1 for stachyose (pH 5.5, 45°C); Flavobacterium sp. [Zhou 2010]
- 448 s-1 for melibiose (at pH 5.0 and 60°C); Sphingomonas sp. [Zhou 2012]
- 46.8 s-1 for raffinose (wild-type, pH 7.4, 30°C); Saccharomyces cerevisiae [Fernandez-Leiro 2010b]
- 48 s-1 for 4-nitrophenyl alpha-D-galactopyranoside (mutant enzyme W336S of isoform AgaA, in 100 mM potassium phosphate buffer, pH 6.5, at 25°C); Geobacillus stearothermophilus [Merceron 2012]
- 48.1 s-1 for raffinose (mutant enzyme W336A of isoform AgaA, in 100 mM potassium phosphate buffer, pH 6.5, at 25°C); Geobacillus stearothermophilus [Merceron 2012]
- 49.8 s-1 for 4-methylumbelliferyl alpha-D-galactoside (50°C, pH 4.5); Thermomyces lanuginosus [Puchart 2000]
- 5.2 s-1 for raffinose (mutant enzyme W336S of isoform AgaA, in 100 mM potassium phosphate buffer, pH 6.5, at 25°C); Geobacillus stearothermophilus [Merceron 2012]
- 5.71 s-1 for phenyl alpha-D-galactoside (wild type enzyme, in 200 mM sodium citrate buffer (pH 5.0), at 37°C); Thermotoga maritima [Comfort 2007]
- 512 s-1 for 4-nitrophenyl alpha-D-galactopyranoside (at pH 5.0 and 60°C); Sphingomonas sp. [Zhou 2012]
- 514 s-1 for 2-nitrophenyl alpha-D-galactopyranoside (temperature not specified in the publication, pH 5); Phanerodontia chrysosporium [Brumer III 1999b]
- 586 s-1 for raffinose (pH 5, 37°C); Aspergillus nidulans [Nakai 2010]
- 6.05 s-1 for stachyose (pH 5.0, 55°C, intracellular enzyme); Debaryomyces hansenii [Viana 2009]
- 6.26 s-1 for beta-naphthyl alpha-D-galactoside (wild type enzyme, in 200 mM sodium citrate buffer (pH 5.0), at 37°C); Thermotoga maritima [Comfort 2007]
- 6.3 s-1 for 4-nitrophenyl alpha-D-galactopyranoside (pH 4.5, 50°C); Rhizomucor miehei [Katrolia 2012]
- 6.4 s-1 for stachyose (pH 4.5, 50°C); Rhizomucor miehei [Katrolia 2012]
- 6.69 s-1 for 4-O-methylphenyl alpha-D-galactoside (wild type enzyme, in 200 mM sodium citrate buffer (pH 5.0), at 37°C); Thermotoga maritima [Comfort 2007]
- 65 s-1 for 4-nitrophenyl alpha-D-galactopyranoside (pH 5.0, 65°C, wild-type enzyme); Thermotoga maritima [Cobucci-Ponzano 2011]
- 654.6 s-1 for 4-nitrophenyl-alpha-D-galactopyranoside (pH 5.5, 45°C); Flavobacterium sp. [Zhou 2010]
- 6946 s-1 for raffinose (at 55°C, in 50 mM citrate buffer (pH 4.2)); Thermomyces lanuginosus [Rezessy-Szabo 2007a]
- 6946 s-1 for raffinose (pH not specified in the publication, temperature not specified in the publication); Thermomyces lanuginosus [Rezessy-Szabo 2007b]
- 7 s-1 for 4-nitrophenyl alpha-D-galactopyranoside (pH 5.0, 40°C); Penicillium canescens [Sinitsyna 2008]
- 7 s-1 for galactomannan with galactose/mannose ratio 1:1.72 (pH 5.0, 50°C); Penicillium canescens [Sinitsyna 2008]
- 7.42 s-1 for 4-nitrophenyl alpha-D-galactopyranoside (isoform Ag-I, at pH 7.0 and 36°C); Acinetobacter sp. [E 2015]
- 7.9 s-1 for 4-nitrophenyl alpha-D-galactopyranoside (mutant enzyme W336A of isoform AgaA, in 100 mM potassium phosphate buffer, pH 6.5, at 25°C); Geobacillus stearothermophilus [Merceron 2012]
- 7659 s-1 for stachyose (at 55°C, in 50 mM citrate buffer (pH 4.2)); Thermomyces lanuginosus [Rezessy-Szabo 2007a]
- 7659 s-1 for stachyose (pH not specified in the publication, temperature not specified in the publication); Thermomyces lanuginosus [Rezessy-Szabo 2007b]
- 77 s-1 for 6-bromo-2-naphthyl alpha-D-galactoside (temperature not specified in the publication, pH 5); Phanerodontia chrysosporium [Brumer III 1999b]
- 8 s-1 for 4-nitrophenyl alpha-D-galactopyranoside (37°C, pH 5.0, wild-type enzyme); Thermotoga maritima [Bobrov 2013]
- 8.15 s-1 for 4-nitrophenyl alpha-D-galactopyranoside (37°C, pH 5.0, mutant enzyme G385L); Thermotoga maritima [Bobrov 2013]
- 8.58 s-1 for 4-nitrophenyl alpha-D-galactoside (wild type enzyme, in 200 mM sodium citrate buffer (pH 5.0), at 37°C); Thermotoga maritima [Comfort 2007]
- 832 s-1 for raffinose (mutant enzyme W336F of isoform AgaA, in 100 mM potassium phosphate buffer, pH 6.5, at 25°C); Geobacillus stearothermophilus [Merceron 2012]
- 87 s-1 for alpha-D-galactosyl fluoride (temperature not specified in the publication, pH 5); Phanerodontia chrysosporium [Brumer III 1999b]
- 9.8 s-1 for 4-nitrophenyl alpha-D-galactopyranoside (37°C, pH 5.0, mutant enzyme P402S); Thermotoga maritima [Bobrov 2013]
- 90 s-1 for 4-nitrophenyl-alpha-D-galactopyranoside (mutant A41Y, pH 7.4, 30°C); Saccharomyces cerevisiae [Fernandez-Leiro 2010b]
- 91 s-1 for raffinose (mutant A41Y, pH 7.4, 30°C); Saccharomyces cerevisiae [Fernandez-Leiro 2010b]
- for phenyl alpha-D-galactoside (wild type enzyme, in 200 mM sodium citrate buffer (pH 5.0), at 37°C); Thermotoga maritima [Comfort 2007]

kcat/KM:
- 0.0115 mM-1 s-1 for 4-nitrophenyl alpha-D-galactoside (mutant enzyme D415N, in 40 mM sodium phosphate buffer, pH 6.0, at 35°C); Bacteroides thetaiotaomicron [Okuyama 2009]
- 0.04 mM-1 s-1 for melibiose (pH 4.5, 50°C); Rhizomucor miehei [Katrolia 2012]
- 0.05 mM-1 s-1 for raffinose (mutant enzyme W336N of isoform AgaA, in 100 mM potassium phosphate buffer, pH 6.5, at 25°C); Geobacillus stearothermophilus [Merceron 2012]
- 0.09 mM-1 s-1 for raffinose (pH 4.5, 50°C); Rhizomucor miehei [Katrolia 2012]
- 0.091 mM-1 s-1 for 4-nitrophenyl-alpha-D-galactopyranoside (pH 4.5, 37°C); Citrobacter freundii [Chakladar 2011]
- 0.14 mM-1 s-1 for raffinose (mutant enzyme W336S of isoform AgaA, in 100 mM potassium phosphate buffer, pH 6.5, at 25°C); Geobacillus stearothermophilus [Merceron 2012]
- 0.19 mM-1 s-1 for raffinose (mutant enzyme W336A of isoform AgaA, in 100 mM potassium phosphate buffer, pH 6.5, at 25°C); Geobacillus stearothermophilus [Merceron 2012]
- 0.213 mM-1 s-1 for 4-nitrophenyl alpha-D-galactoside (mutant enzyme E470Q, in 40 mM sodium phosphate buffer, pH 6.0, at 35°C); Bacteroides thetaiotaomicron [Okuyama 2009]
- 0.23 mM-1 s-1 for stachyose (pH 4.5, 50°C); Rhizomucor miehei [Katrolia 2012]
- 0.45 mM-1 s-1 for melibiose (mutant Q251A, pH 7.4, 30°C); Saccharomyces cerevisiae [Fernandez-Leiro 2010b]
- 0.55 mM-1 s-1 for raffinose (isoform Ag-I, at pH 7.0 and 36°C); Acinetobacter sp. [E 2015]
- 0.6 mM-1 s-1 for 4-nitrophenyl alpha-D-galactopyranoside (pH 5.0, 65°C, mutant enzyme D327G); Thermotoga maritima [Cobucci-Ponzano 2011]
- 0.7 mM-1 s-1 for 4-nitrophenyl alpha-D-galactopyranoside (mutant enzyme W336D of isoform AgaA, in 100 mM potassium phosphate buffer, pH 6.5, at 25°C); Geobacillus stearothermophilus [Merceron 2012]
- 0.8 mM-1 s-1 for raffinose (mutant A41Y, pH 7.4, 30°C); Saccharomyces cerevisiae [Fernandez-Leiro 2010b]
- 0.81 mM-1 s-1 for 4-nitrophenyl-alpha-D-galactopyranoside (pH 6.7, 37°C); Citrobacter freundii [Chakladar 2011]
- 0.9 mM-1 s-1 for raffinose (wild-type, pH 7.4, 30°C); Saccharomyces cerevisiae [Fernandez-Leiro 2010b]
- 0.96 mM-1 s-1 for 4-nitrophenyl-alpha-D-galactopyranoside (pH 9.0, 37°C); Citrobacter freundii [Chakladar 2011]
- 1.35 mM-1 s-1 for raffinose (isoform Ag-II, at pH 7.0 and 36°C); Acinetobacter sp. [E 2015]
- 11.57 mM-1 s-1 for 4-nitrophenyl alpha-D-galactopyranoside (37°C, pH 5.0, mutant enzyme 328A); Thermotoga maritima [Bobrov 2013]
- 121 mM-1 s-1 for 4-nitrophenyl-alpha-D-galactopyranoside (mutant Q251A, pH 7.4, 30°C); Saccharomyces cerevisiae [Fernandez-Leiro 2010b]
- 138 mM-1 s-1 for alpha-D-Gal-(1->3)-L-Ara (at pH 6.0 and 40°C); Bifidobacterium longum subsp. Longum [Sasaki 2021]
- 15.6 mM-1 s-1 for 4-nitrophenyl-alpha-D-galactopyranoside (pH 8.4, 37°C); Citrobacter freundii [Chakladar 2011]
- 1562 mM-1 s-1 for 4-nitrophenyl alpha-D-galactopyranoside (mutant enzyme W336F of isoform AgaA, in 100 mM potassium phosphate buffer, pH 6.5, at 25°C); Geobacillus stearothermophilus [Merceron 2012]
- 1585 mM-1 s-1 for 4-nitrophenyl alpha-D-galactopyranoside (pH 5.0, 65°C, wild-type enzyme); Thermotoga maritima [Cobucci-Ponzano 2011]
- 17 mM-1 s-1 for 4-nitrophenyl alpha-D-galactopyranoside (pH 5.0, 65°C, mutant enzyme D327G, assay performed in 500 mM NaN3); Thermotoga maritima [Cobucci-Ponzano 2011]
- 17 mM-1 s-1 for melibiose (wild-type, pH 7.4, 30°C); Saccharomyces cerevisiae [Fernandez-Leiro 2010b]
- 17.5 mM-1 s-1 for 4-nitrophenyl alpha-D-galactopyranoside (pH 4.5, 50°C); Rhizomucor miehei [Katrolia 2012]
- 17.9 mM-1 s-1 for 4-nitrophenyl alpha-D-galactopyranoside (mutant enzyme W336A of isoform AgaA, in 100 mM potassium phosphate buffer, pH 6.5, at 25°C); Geobacillus stearothermophilus [Merceron 2012]
- 198.06 mM-1 s-1 for 4-nitrophenyl alpha-D-galactopyranoside (37°C, pH 5.0, mutant enzyme F194K); Thermotoga maritima [Bobrov 2013]
- 2.7 mM-1 s-1 for 4-nitrophenyl-alpha-D-galactopyranoside (pH 7.1, 37°C); Citrobacter freundii [Chakladar 2011]
- 22 mM-1 s-1 for melibiose (mutant A41Y, pH 7.4, 30°C); Saccharomyces cerevisiae [Fernandez-Leiro 2010b]
- 22.47 mM-1 s-1 for 4-nitrophenyl alpha-D-galactopyranoside (isoform Ag-I, at pH 7.0 and 36°C); Acinetobacter sp. [E 2015]
- 24 mM-1 s-1 for 4-nitrophenyl-alpha-D-galactopyranoside (mutant A41Y, pH 7.4, 30°C); Saccharomyces cerevisiae [Fernandez-Leiro 2010b]
- 24.95 mM-1 s-1 for 4-nitrophenyl alpha-D-galactopyranoside (37°C, pH 5.0, mutant enzyme P402D); Thermotoga maritima [Bobrov 2013]
- 2870 mM-1 s-1 for 4-nitrophenyl alpha-D-galactopyranoside (wild type enzyme isoform AgaB, in 100 mM potassium phosphate buffer, pH 6.5, at 25°C); Geobacillus stearothermophilus [Merceron 2012]
- 3.3 mM-1 s-1 for raffinose (mutant enzyme W336F of isoform AgaA, in 100 mM potassium phosphate buffer, pH 6.5, at 25°C); Geobacillus stearothermophilus [Merceron 2012]
- 3.72 mM-1 s-1 for 4-nitrophenyl alpha-D-galactopyranoside (isoform Ag-II, at pH 7.0 and 36°C); Acinetobacter sp. [E 2015]
- 3455 mM-1 s-1 for 4-nitrophenyl alpha-D-galactopyranoside (pH not specified in the publication, temperature not specified in the publication); Thermomyces lanuginosus [Rezessy-Szabo 2007b]
- 38.76 mM-1 s-1 for 4-nitrophenyl alpha-D-galactopyranoside (37°C, pH 5.0, mutant enzyme L195C); Thermotoga maritima [Bobrov 2013]
- 39.1 mM-1 s-1 for raffinose (pH 5, 37°C); Aspergillus nidulans [Nakai 2010]
- 4305 mM-1 s-1 for raffinose (pH not specified in the publication, temperature not specified in the publication); Thermomyces lanuginosus [Rezessy-Szabo 2007b]
- 45.5 mM-1 s-1 for 4-nitrophenyl alpha-D-galactopyranoside (mutant enzyme W336N of isoform AgaA, in 100 mM potassium phosphate buffer, pH 6.5, at 25°C); Geobacillus stearothermophilus [Merceron 2012]
- 4730 mM-1 s-1 for 4-nitrophenyl-alpha-D-galactopyranoside (pH 5, 37°C); Aspergillus nidulans [Nakai 2010]
- 5 mM-1 s-1 for 4-nitrophenyl-alpha-D-galactopyranoside (pH 8.7, 37°C); Citrobacter freundii [Chakladar 2011]
- 5.5 mM-1 s-1 for 4-nitrophenyl alpha-D-galactopyranoside (mutant enzyme W336S of isoform AgaA, in 100 mM potassium phosphate buffer, pH 6.5, at 25°C); Geobacillus stearothermophilus [Merceron 2012]
- 5.8 mM-1 s-1 for 4-nitrophenyl-alpha-D-galactopyranoside (pH 7.5, 37°C); Citrobacter freundii [Chakladar 2011]
- 502 mM-1 s-1 for 4-nitrophenyl alpha-D-galactopyranoside (wild type enzyme isoform AgaA, in 100 mM potassium phosphate buffer, pH 6.5, at 25°C); Geobacillus stearothermophilus [Merceron 2012]
- 6 mM-1 s-1 for raffinose (wild type enzyme isoform AgaB, in 100 mM potassium phosphate buffer, pH 6.5, at 25°C); Geobacillus stearothermophilus [Merceron 2012]
- 63.5 mM-1 s-1 for 4-nitrophenyl-alpha-D-galactopyranoside (wild-type, pH 7.4, 30°C); Saccharomyces cerevisiae [Fernandez-Leiro 2010b]
- 64.3 mM-1 s-1 for raffinose (wild type enzyme isoform AgaA, in 100 mM potassium phosphate buffer, pH 6.5, at 25°C); Geobacillus stearothermophilus [Merceron 2012]
- 6555 mM-1 s-1 for stachyose (pH not specified in the publication, temperature not specified in the publication); Thermomyces lanuginosus [Rezessy-Szabo 2007b]
- 66 mM-1 s-1 for 4-nitrophenyl-alpha-D-galactopyranoside (mutant Q251W, pH 7.4, 30°C); Saccharomyces cerevisiae [Fernandez-Leiro 2010b]
- 72.07 mM-1 s-1 for 4-nitrophenyl alpha-D-galactopyranoside (37°C, pH 5.0, wild-type enzyme); Thermotoga maritima [Bobrov 2013]
- 74.09 mM-1 s-1 for 4-nitrophenyl alpha-D-galactopyranoside (37°C, pH 5.0, mutant enzyme G385L); Thermotoga maritima [Bobrov 2013]
- 778 mM-1 s-1 for 4-nitrophenyl alpha-D-galactoside (wild type enzyme, in 40 mM sodium phosphate buffer, pH 6.0, at 35°C); Bacteroides thetaiotaomicron [Okuyama 2009]
- 8.9 mM-1 s-1 for 4-nitrophenyl-alpha-D-galactopyranoside (pH 8.0, 37°C); Citrobacter freundii [Chakladar 2011]
- 88.28 mM-1 s-1 for 4-nitrophenyl alpha-D-galactopyranoside (37°C, pH 5.0, mutant enzyme P402S); Thermotoga maritima [Bobrov 2013]
- 88.9 mM-1 s-1 for melibiose (pH 5, 37°C); Aspergillus nidulans [Nakai 2010]
- 9.17 mM-1 s-1 for raffinose (at pH 6.0 and 40°C); Bifidobacterium longum subsp. Longum [Sasaki 2021]
- 9.9 mM-1 s-1 for 4-nitrophenyl-alpha-D-galactopyranoside (pH 7.8, 37°C); Citrobacter freundii [Chakladar 2011]

Specific activity:
- assay described, enzyme activity measured in homogenates of 10 to 15 male and female flies before and after sucrose meals, monitoring by spectroscopy, values of relative activity shown, relative enzyme activities of whole fly homogenates low on substrates specific for alpha-galactosidase; Phlebotomus papatasi [Jacobson 2007]
- 0.000833 µmol/min/mg (value about, grown under low temperature for at least 3 days); Cucumis sativus [Meng 2008]
- 0.00167 µmol/min/mg (value about, grown under normal temperature for at least 3 days); Cucumis sativus [Meng 2008]
- 0.00167 µmol/min/mg (value about, leaf, 12 to 20 days after anthesis); Cucumis sativus [Hu 2009]
- 0.002083 µmol/min/mg (value about, leaf, 8 days after anthesis); Cucumis sativus [Hu 2009]
- 0.00375 µmol/min/mg (value about, cold-sensitve cultivar, Guonong No. 41); Cucumis sativus [Meng 2008]
- 0.004167 µmol/min/mg (value about, cold-tolerant cultivar, Guonong No. 25); Cucumis sativus [Meng 2008]
- 0.004167 µmol/min/mg (value about, leaf, 2 days before anthesis, day of anthesis and 4 days after anthesis); Cucumis sativus [Hu 2009]
- 0.004167 µmol/min/mg (value about, mesocarp tissue, 20 days after anthesis); Cucumis sativus [Hu 2009]
- 0.0067 µmol/min/mg (value about, mesocarp tissue, 16 days after anthesis); Cucumis sativus [Hu 2009]
- 0.0083 µmol/min/mg (value about, mesocarp tissue, 12 days after anthesis); Cucumis sativus [Hu 2009]
- 0.0125 µmol/min/mg (value about, mesocarp tissue, day of anthesis and 8 days after anthesis); Cucumis sativus [Hu 2009]
- 0.015 µmol/min/mg (value about, mesocarp tissue, 2 days before anthesis); Cucumis sativus [Hu 2009]
- 0.02 µmol/min/mg (D-glucose); Bacteroides ovatus [Gheradini 1985]
- 0.02083 µmol/min/mg (value about, mesocarp tissue, 4 days after anthesis); Cucumis sativus [Hu 2009]
- 0.0396 µmol/min/mg; Homo sapiens [Mapes 1973a]
- 0.052 µmol/min/mg; Homo sapiens [Chen 2000a]
- 0.076 µmol/min/mg; Homo sapiens [Mapes 1973b]
- 0.08 µmol/min/mg (D-mannose); Bacteroides ovatus [Gheradini 1985]
- 0.11 µmol/min/mg (crude extract, using 4-nitrophenyl alpha-D-galactopyranoside as substrate, in 0.1 M Na+-phosphate buffer (pH 7.3), 0.15 M NaCl at 20°C); Pseudoalteromonas sp. [Balabanova 2010]
- 0.13 µmol/min/mg (D-galactose); Bacteroides ovatus [Gheradini 1985]
- 0.18 µmol/min/mg (crude cell extract, in 50 mM citric acid-Na2HPO4 buffer (pH 5.0) at 80°C); Saccharolobus solfataricus [Brouns 2006]
- 0.21 µmol/min/mg (cell-free extract); Limosilactobacillus fermentum [Carrera-Silva 2006]
- 0.26 µmol/min/mg (melibiose); Bacteroides ovatus [Gheradini 1985]
- 0.3 µmol/min/mg (raffinose); Bacteroides ovatus [Gheradini 1985]
- 0.31 µmol/min/mg (alpha-Gal III, crude extract); Oryza sativa [Li 2007]
- 0.41 µmol/min/mg (guar gum); Bacteroides ovatus [Gheradini 1985]
- 0.42 µmol/min/mg (stachyose); Bacteroides ovatus [Gheradini 1985]
- 0.46 µmol/min/mg (lyophilized extract, at pH 5.5 and 50°C); Penicillium chrysogenum sp. 23 [Yakimova 2017]
- 1.03 µmol/min/mg (culture filtrate); Geobacillus stearothermophilus [Gote 2006]
- 1.2 µmol/min/mg (crude filtrate); Rhizopus sp. [Cao 2007]
- 1.7 µmol/min/mg (crude extract, at pH 7.0 and 36°C); Acinetobacter sp. [E 2015]
- 1.7 µmol/min/mg (with raffinose as substrate, at pH 5.0 and 60°C); Sphingomonas sp. [Zhou 2012]
- 1.8 µmol/min/mg; Castanea sativa [Dey 1981a]
- 10.8 µmol/min/mg (isoenzyme alpha-Gal III); Aspergillus niger [Ademark 2001]
- 104.9 µmol/min/mg (recombinant enzyme); Helianthus annuus [Kim 2003]
- 1080 µmol/min/mg (isoenzyme alpha-Gal I); Aspergillus niger [Ademark 2001]
- 11.52 µmol/min/mg (isoenzyme alpha-Gal IV); Aspergillus niger [Ademark 2001]
- 11275 µmol/min/mg (after 1224.1fold purification, at pH 4.6 and 50°C); Diehliomyces microsporus [Yang 2015]
- 119.7 µmol/min/mg; Oryza sativa [Kim 2002]

References:
[Mapes 1973a] Mapes, C.A.; Suelter, C.H.; Sweeley, C.C. Isolation and characterization of ceramide trihexosidases (form A) from human plasma (1973), J. Biol. Chem., 248, 2471-2479.
[Mapes 1973b] Mapes, C.A.; Sweeley, C.C. Interconversion of the A and B forms of ceramide trihexosidase from human plasma (1973), Arch. Biochem. Biophys., 158, 297-304.
[Gheradini 1985] Gheradini, F.; Babcock, M.; Salyers, A.A. Purification and characterization of two alpha-galactosidases associated with catabolism of guar gum and other alpha-galactosides by Bacteroides ovatus (1985), J. Bacteriol., 161, 500-506.
[Dey 1981a] Dey, P.M. alpha-Galactosidase from sweet chestnut seeds (1981), Phytochemistry, 20, 1493-1496.
[Dhar 1994] Dhar, M.; Mitra, M.; Hata, J.; Butnariu, O.; Smith, D. Purification and characterization of Phaseolus vulgaris alpha-D-galactosidasr isozymes (1994), Biochem. Mol. Biol. Int., 34, 1055-1062.
[Puchart 2000] Puchart, V.; Vrsanska, M.; Bhat, M.K.; Biely, P. Purification and characterization of alpha-galactosidase from a thermophilic fungus Thermomyces lanuginosus (2000), Biochim. Biophys. Acta, 1524, 27-37.
[Kim 2003] Kim, W.D.; Kaneko, S.; Park, G.G.; Tanaka, H.; Kusakabe, I.; Kobayashi, H. Purification and characterization of alpha-galactosidase from sunflower seeds (2003), Biotechnol. Lett., 25, 353-358.
[Ademark 2001] Ademark, P.; Larsson, M.; Tjerneld, F.; Stalbrand, H. Multiple alpha-galactosidases from Aspergillus niger: purification, characterization and substrate specificities (2001), Enzyme Microb. Technol., 29, 441-448.
[Miller 2001] Miller, E.S.; Parker, K.N.; Liebl, W.; Lam, D.; Callem, W.; Snead, M.A.; mathur, E.J.; Short, J.M.; Kelly, R.M. alpha-D-Galactosidases from Thermotoga species (2001), Methods Enzymol., 330, 246-260.
[Kim 2002] Kim, W.D.; Kobayashi, O.; Kaneko, S.; Sakakibara, Y.; Park, G.G.; Kusakabe, I.; Tanaka, H.; Kobayashi, H. alpha-Galactosidase from cultured rice (Oryza sativa L. var. Nipponbare) cells (2002), Phytochemistry, 61, 621-630.
[Chen 2000a] Chen, Y.; Jin, M.; Goodrich, L.; Smith, G.; Coppola, G.; Calhoun, D.H. Purification and characterization of human alpha-galactosidase A expressed in insect cells using a baculovirus vector (2000), Protein Expr. Purif., 20, 228-236.
[Comfort 2007] Comfort, D.A.; Bobrov, K.S.; Ivanen, D.R.; Shabalin, K.A.; Harris, J.M.; Kulminskaya, A.A.; Brumer, H.; Kelly, R.M. Biochemical analysis of Thermotoga maritima GH36 alpha-galactosidase (TmGalA) confirms the mechanistic commonality of clan GH-D glycoside hydrolases (2007), Biochemistry, 46, 3319-3330.
[Rezessy-Szabo 2007a] Rezessy-Szabo, J.M.; Nguyen, Q.D.; Hoschke, A.; Braet, C.; Hajos, G.; Claeyssens, M. A novel thermostable alpha -galactosidase from the thermophilic fungus Thermomyces lanuginosus CBS 395.62/b: Purification and characterization (2007), Biochim. Biophys. Acta, 1770, 55-62.
[Li 2007] Li, S.; Kim, W.D.; Kaneko, S.; Prema, P.A.; Nakajima, M.; Kobayashi, H. Expression of rice (Oryza sativa L. var. Nipponbare) alpha-galactosidase genes in Escherichia coli and characterization (2007), Biosci. Biotechnol. Biochem., 71, 520-526.
[Carrera-Silva 2006] Carrera-Silva, E.A.; Silvestroni, A.; LeBlanc, J.G.; Piard, J.C.; Savoy de Giori, G.; Sesma, F. A thermostable alpha-galactosidase from Lactobacillus fermentum CRL722: genetic characterization and main properties (2006), Curr. Microbiol., 53, 374-378.
[Cao 2007] Cao, Y.; Yang, P.; Shi, P.; Wang, Y.; Luo, H.; Meng, K.; Zhang, Z.; Wu, N.; Yao, B.; Fan, Y. Purification and characterization of a novel protease-resistant alpha-galactosidase from Rhizopus sp. F78 ACCC 30795 (2007), Enzyme Microb. Technol., 41, 835-841.
[Jacobson 2007] Jacobson, R.L.; Studentsky, L.; Schlein, Y. Glycolytic and chitinolytic activities of Phlebotomus papatasi (Diptera: Psychodidae) from diverse ecological habitats (2007), Folia Parasitol., 54, 301-309.
[Brouns 2006] Brouns, S.J.; Smits, N.; Wu, H.; Snijders, A.P; Wright, P.C.; de Vos, W.M.; van der Oost, J. Identification of a novel alpha-galactosidase from the hyperthermophilic archaeon Sulfolobus solfataricus. (2006), J. Bacteriol., 188, 2392-2399.
[Gote 2006] Gote, M.M.; Khan, M.I.; Gokhale, D.V.; Bastawde, K.B.; Khire, J.M. Purification, characterization and substrate specificity of thermostable alpha-galactosidase from Bacillus stearothermophilus (NCIM-5146) (2006), Process Biochem., 41, 1311-1317.
[Sinitsyna 2008] Sinitsyna, O.A.; Fedorova, E.A.; Vakar, I.M.; Kondratieva, E.G.; Rozhkova, A.M.; Sokolova, L.M.; Bubnova, T.M.; Okunev, O.N.; Chulkin, A.M.; Vinetsky, Y.P.; Sinitsyn, A.P. Isolation and characterization of extracellular alpha-galactosidases from Penicillium canescens (2008), Biochemistry (Moscow), 73, 97-106.
[Cao 2008] Cao, Y.; Huang, H.; Meng, K.; Yang, P.; Shi, P.; Wang, Y.; Luo, H.; Zhang, Z.; Wu, N.; Yao, B. Cloning and functional expression of an alpha-galactosidase from Yersinia pestis biovar Microtus str. 91001 (2008), Biosci. Biotechnol. Biochem., 72, 2203-2205.
[Viana 2009] Viana, P.A.; de Rezende, S.T.; Passos, F.M.; Oliveira, J.S.; Teixeira, K.N.; Santos, A.M.; Bemquerer, M.P.; Rosa, J.C.; Santoro, M.M.; Guimaraes, V.M. Debaryomyces hansenii UFV-1 intracellular alpha-galactosidase characterization and comparative studies with the extracellular enzyme (2009), J. Agric. Food Chem., 57, 2515-2522.
[Okuyama 2009] Okuyama, M.; Kitamura, M.; Hondoh, H.; Kang, M.S.; Mori, H.; Kimura, A.; Tanaka, I.; Yao, M. Catalytic mechanism of retaining alpha-galactosidase belonging to glycoside hydrolase family 97 (2009), J. Mol. Biol., 392, 1232-1241.
[Balabanova 2010] Balabanova, L.A.; Bakunina, I.Y.; Nedashkovskaya, O.I.; Makarenkova, I.D.; Zaporozhets, T.S.; Besednova, N.N.; Zvyagintseva, T.N.; Rasskazov, V.A. Molecular characterization and therapeutic potential of a marine bacterium Pseudoalteromonas sp. KMM 701 alpha-galactosidase (2010), Mar. Biotechnol., 12, 111-120.
[Meng 2008] Meng, F.; Hu, L.; Wang, S.; Sui, X.; Wei, L.; Wei, Y.; Sun, J.; Zhang, Z. Effects of exogenous abscisic acid (ABA) on cucumber seedling leaf carbohydrate metabolism under low temperature (2008), Plant Growth Regul., 56, 233-244.
[Hu 2009] Hu, L.; Meng, F.; Wang, S.; Sui, X.; Li, W.; Wei, Y.; Sun, J.; Zhang, Z. Changes in carbohydrate levels and their metabolic enzymes in leaves, phloem sap and mesocarp during cucumber (Cucumis sativus L.) fruit development (2009), Sci. Hortic., 121, 131-137.
[Zhou 2010] Zhou, J.; Shi, P.; Huang, H.; Cao, Y.; Meng, K.; Yang, P.; Zhang, R.; Chen, X.; Yao, B. A new beta-galactosidase from symbiotic Flavobacterium sp. TN17 reveals four residues essential for beta-galactosidase activity of gastrointestinal bacteria (2010), Appl. Microbiol. Biotechnol., 88, 1297-1309.
[Chakladar 2011] Chakladar, S.; Cheng, L.; Choi, M.; Liu, J.; Bennet, A.J. Mechanistic evaluation of MelA alpha-galactosidase from Citrobacter freundii: a family 4 glycosyl hydrolase in which oxidation is rate-limiting (2011), Biochemistry, 50, 4298-4308.
[Nakai 2010] Nakai, H.; Baumann, M.J.; Petersen, B.O.; Westphal, Y.; Hachem, M.A.; Dilokpimol, A.; Duus, J.?.; Schols, H.A.; Svensson, B. Aspergillus nidulans alpha-galactosidase of glycoside hydrolase family 36 catalyses the formation of alpha-galacto-oligosaccharides by transglycosylation (2010), FEBS J., 277, 3538-3551.
[Fernandez-Leiro 2010b] Fernandez-Leiro, R.; Pereira-Rodriguez, A.; Cerdan, M.E.; Becerra, M.; Sanz-Aparicio, J. Structural analysis of Saccharomyces cerevisiae alpha-galactosidase and its complexes with natural substrates reveals new insights into substrate specificity of GH27 glycosidases (2010), J. Biol. Chem., 285, 28020-28033.
[Zhou 2012] Zhou, J.; Dong, Y.; Li, J.; Zhang, R.; Tang, X.; Mu, Y.; Xu, B.; Wu, Q.; Huang, Z. Cloning, heterologous expression, and characterization of novel protease-resistant alpha-galactosidase from new Sphingomonas strain (2012), J. Microbiol. Biotechnol., 22, 1532-1539.
[Merceron 2012] Merceron, R.; Foucault, M.; Haser, R.; Mattes, R.; Watzlawick, H.; Gouet, P. The molecular mechanism of thermostable beta-galactosidases AgaA and AgaB explained by X-ray crystallography and mutational studies (2012), J. Biol. Chem., 287, 39642-39652.
[Brumer III 1999b] Brumer III, H.; Sims, P.; Sinnott, M. Lignocellulose degradation by Phanerochaete chrysosporium Purification and characterization of the main alpha-galactosidase (1999), Biochem. J., 339, 43-53 .
[Rezessy-Szabo 2007b] Rezessy-Szabo, J.M.; Nguyen, Q.D.; Hoschke, A.; Braet, C.; Hajos, G.; Claeyssens, M. A novel thermostable alpha-galactosidase from the thermophilic fungus Thermomyces lanuginosus CBS 395.62/b purification and characterization (2007), Biochim. Biophys. Acta, 1770, 55-62 .
[Katrolia 2012] Katrolia, P.; Jia, H.; Yan, Q.; Song, S.; Jiang, Z.; Xu, H. Characterization of a protease-resistant alpha-galactosidase from the thermophilic fungus Rhizomucor miehei and its application in removal of raffinose family oligosaccharides (2012), Biores. Technol., 110, 578-586 .
[Bobrov 2013] Bobrov, K.; Borisova, A.; Eneyskaya, E.; Ivanen, D.; Shabalin, K.; Kulminskaya, A.; Rychkov, G. Improvement of the efficiency of transglycosylation catalyzed by alpha-galactosidase from Thermotoga maritima by protein engineering (2013), Biochemistry, 78, 1112-1123 .
[Cobucci-Ponzano 2011] Cobucci-Ponzano, B.; Zorzetti, C.; Strazzulli, A.; Carillo, S.; Bedini, E.; Corsaro, M.; Comfort, D.; Kelly, R.; Rossi, M.; Moracci, M. A novel alpha-D-galactosynthase from Thermotoga maritima converts beta-D-galactopyranosyl azide to alpha-galacto-oligosaccharides (2011), Glycobiology, 21, 448-456 .
[E 2015] E, S.; Potumarthi, R.; A, N.; Mangamoori, L. Purification and characterisation of intracellular alpha-galactosidases from Acinetobacter sp. (2015), 3 Biotech, 5, 925-932 .
[Yang 2015] Yang, D.; Tian, G.; Du, F.; Zhao, Y.; Zhao, L.; Wang, H.; Ng, T.B. A fungal alpha-galactosidase from Pseudobalsamia microspora capable of degrading raffinose family oligosaccharides (2015), Appl. Biochem. Biotechnol., 176, 2157-2169 .
[Yakimova 2017] Yakimova, B.; Tchorbanov, B.; Stoineva, I. Alpha-galactosidase and invertase from Penicillium chrysogenum sp.23 Purification, characteristics and hydrolysis of raffinose (2017), Bulg. Chem. Commun., 49, 101-106 .
[Sasaki 2021] Sasaki, Y.; Uchimura, Y.; Kitahara, K.; Fujita, K. Characterization of a GH36 alph-D-galactosidase associated with assimilation of gum arabic in Bifidobacterium longum subsp. longum JCM7052 (2021), J. Appl. Glycosci., 68, 47-52 .